lauric acid
Drosophila melanogaster, Comparative Toxicogenomics Database, MeSH C030358

Interactions in context:
- CYP6A8 protein affects the hydroxylation of lauric acid (PMID 15555597)
